Candidate Homo sapiens genes, from OCR of the figure and alias matching: HMGB1, FYN, LCK, ZAP70

Caption: Tim-3 signaling pathway. A The ligands for Tim-3 consist of Galectin-9, HMGB-1, Ceacam-1 and PtdSer. Bat3 and Fyn both bind to the identical region on the intracellular tail of Tim-3. The natural ligands binding to Tim-3 cause Tyr263 and Tyr256 on the intracellular domain phosphorylation with subsequent Bat3 displacing and recruitment of Fyn. This triggers apoptosis in immune cells, thereby enhancing the inhibitory function of Tim-3. B α-Lactose is a disaccharide sugar that binds to Galectin-9, thereby preventing Galectin-9 from interacting with Tim-3. Anti-Tim-3 antibodies can inhibit the binding of natural ligands to Tim-3, which helps preserve the interaction between Tim-3 and Bat3. This, in turn, activates immune cells by facilitating the recruitment of Lck, restoring their functional responses
Paper: Tim-3 pathway dysregulation and targeting in sepsis-induced immunosuppression. Jialiu Luo, et al. Eur J Med Res. 2024;29(NA). PMC11656820, F1
Pathway figure: Tim-3 signaling pathway
